Type: chemical
Organism: Homo sapiens

Targets:
1. [this chemical] down-regulates the activity of MAPK1 by chemical inhibition. PMID 31482470

Regulator: 4-[2-(2-chloro-4-fluoroanilino)-5-methyl-4-pyrimidinyl]-N-[(1S)-1-(3-chlorophenyl)-2-hydroxyethyl]-1H-pyrrole-2-carboxamide
Identifier: CHEBI:95049